# LolR regulon

Organism: Corynebacterium glutamicum ATCC 13032
Source: Abasy Atlas

Activated targets (4):
- ald (cg3096), aldehyde dehydrogenase: weak evidence
- aceA (cg2560), isocitrate lyase: weak evidence
- adhA (cg3107), Zn-dependent alcohol dehydrogenase: weak evidence
- cg3195: weak evidence

Repressed targets (15):
- cg0197, ribokinase sugar kinase: strong evidence
- iolT1 (cg0223), metabolite transport protein: strong evidence
- iolG (cg0204), oxidoreductase myo-inositol 2-dehydrogena: strong evidence
- cg1595, universal stress protein UspA-like nucleotide-binding protein: weak evidence
- cg0198, hypothetical protein: strong evidence
- LolR (cg0196), GntR family transcriptional regulator: strong evidence
- cg0199, aldehyde dehydrogenase: strong evidence
- pckG (cg3169), phosphoenolpyruvate carboxykinase: strong evidence
- cg0203, hypothetical protein: strong evidence
- cg0202, acetolactate synthase: strong evidence
- cg0210, LacI family transcriptional regulator: weak evidence
- cg0201, hypothetical protein: strong evidence
- cg0206, transporter: strong evidence
- cg0207, oxidoreductase: strong evidence
- cg0205, myo-inositol catabolism protein: strong evidence

Regulator gene: cg0196
